Organism: Rickettsia bellii (strain RML369-C)

Member: 7-cyano-7-deazaguanine synthase, gene queC (RBE_0496), UniProt Q1RJ87, EC 6.3.4.20
  7-carboxy-7-carbaguanine + NH4(+) + 2 ATP => 7-cyano-7-carbaguanine + 2 AMP + 2 diphosphate + 2 H(+) [RHEA:27982]
  7-carboxy-7-carbaguanine + ATP + H(+) => 7-carboxyadenylyl-7-carbaguanine + diphosphate [RHEA:85175]
  7-carboxyadenylyl-7-carbaguanine + NH4(+) => 7-amido-7-carbaguanine + AMP + 2 H(+) [RHEA:85179]
  7-amido-7-carbaguanine + ATP => 7-iminomethyladenylyl-7-carbaguanine + diphosphate [RHEA:85183]
  7-iminomethyladenylyl-7-carbaguanine => 7-cyano-7-carbaguanine + AMP + H(+) [RHEA:85187]
  Cofactors: Zn(2+)
  Function: Catalyzes the ATP-dependent conversion of 7-carboxy-7-deazaguanine (CDG) to 7-cyano-7-deazaguanine (preQ(0)).
  Evidence for the pathway: by sequence model
Member: 6-carboxy-5,6,7,8-tetrahydropterin synthase, gene queD (RBE_1097), UniProt Q1RHI6, EC 4.1.2.50
  7,8-dihydroneopterin 3'-triphosphate + H2O => 6-carboxy-5,6,7,8-tetrahydropterin + triphosphate + acetaldehyde + 2 H(+) [RHEA:27966]
  Cofactors: Zn(2+)
  Evidence for the pathway: by similarity

Pathway: 7-cyano-7-deazaguanine biosynthesis (purine metabolism) in Rickettsia bellii (strain RML369-C).
